Nanotubes, Carbon (part 4 of 7)
Mus musculus, Comparative Toxicogenomics Database, MeSH D037742

- Lrrc25, Lrrc27, Lrrc59, Lrrc8a, Lrrc8c, Lrrk2, Lsm11, Lsm2, Lss, Lst1, Ltb4r1, Ltf, Ltv1, Ly6a, Ly6c1, Ly6e, Ly6f, Ly6g, Ly6i, Ly9, Lyset, Lzic, Mab21l3, Macroh2a1, Mad1l1, Mad2l1, Mad2l2, Mafb, Maff, Magohb, Mal, Malt1, Manf, Map2k1, Map2k2, Map2k3, Map3k8, Map4k4, Mapk11, Mapk13, Mapk1ip1l, Mapk6, Mapkapk2, Mapre1, Marchf5, Marcks, Marcksl1, Mark1, Mark4, Mars1, Mastl, Mat1a, Matk, Mb, Mbd1, Mbd2, Mbd3, Mboat1, Mcam, Mcl1, Mcm10, Mcm2, Mcm3, Mcm4, Mcm5, Mcm6, Mcm7, Mcoln2, Mctp1, Mctp2, Mcts2, Mcub, Mcur1, Mdfi, Mdga1, Mdk, Me1, Mecr, Med27, Med7, Med9, Melk, Mest, Metap1, Metap2, Metrn, Metrnl, Mettl1, Mex3a, Mfge8, Mfsd1, Mfsd11, Mfsd12, Mfsd2a, Slc61a1, Mgat2, Mgat4a, Mgp, Mgst3, Micall1, Micall2, Mif, Mindy3, Mirg, Mis18a, Mitd1, Mitf, Mkrn1, Mlec, Mlkl, Mllt11, Mlx, Mmab, Mmachc, Mmd, Mmp10, Mmp12, Mmp13, Mmp14, Mmp19, Mmp2, Mmp3, Mmp9, Ifi211, Moap1, Mob3a, Morc1, Morc3, Morf4l2, Mpdu1, Mpeg1, Mpv17l2, Mrc1, Mre11a, Mreg, Mrgpra2a, Mrgpra2b, Mrgpra6, Mrpl10, Mrpl15, Mrpl16, Mrpl17, Mrpl22, Mrpl30, Mrpl32, Mrpl37, Mrpl40, Mrpl42, Mrpl46, Mrpl50 (PMID 25554681)
- Mrpl54, Mrps11, Mrps15, Mrps18b, Mrps22, Mrps25, Mrps27, Mrps28, Mrps5, Mrps7, Mrs2, Ms4a6b, Ms4a6c, Ms4a6d, Ms4a7, Ms4a8a, Msantd3, Msl3l2, Msln, Mslnl, Msr1, Msrb1, Mt1, Mt2, Mtch2, Mthfd1l, Mthfd2, Mthfr, Mtmr11, Mtmr9, Mtor, Mtpn, Muc20, Muc4, Muc5ac, Muc5b, Mucl1, Mucl3, Mvd, Mvp, Mx1, Mx2, Mxd1, Mxd3, Mybl2, Mybpc2, Myc, Myd88, Mydgf, Myh6, Mymk, Myo19, Myo1f, Myo3b, Myo5a, Myo7a, Myocd, Myom1, Myrip, Naa25, Naa50, Nacc1, Nadk, Naglu, Naip2, Nampt, Nans, Nars1, Nasp, Ncapd2, Ncapd3, Ncapg2, Ncaph, Ncf1, Ncf2, Ncf4, Nckap1l, Nucleolin, Ncln, Ncoa4, Ndc1, Ndc80, Nde1, Ndel1, Ndrg1, Ndufa11, Ndufab1, Necap2, Nectin2, Neil3, Nek2, Nek6, Neu1, Neurl3, Nfam1, Nfe2, Nfil3, Nfkb2, Nfkbia, Nfkbib, Nfkbid, Nfkbie, Nfkbiz, Ngfr, Ngp, Nhlh1, Nhlrc1, Nhp2, Nhsl3, Nid1, Ninj1, Ninj2, Nip7, Nipsnap3b, Nkd1, Nkiras2, Nle1, Nlrc5, Nmb, Nmd3, Nme1, Nme2, Nme6, Nme7, Nmi, Nmral1, Nmt1, Nmt2, Nmur2, Nnat, Nnmt, Noc2l, Noc4l, Noct, Nod2, Nol12, Nolc1, Nop14, Nop16, Nop2, Nop56, Nop58, Nos3, Noxo1, Npc2, Npl, Npm1, Npy, Nras, Nrip3 (PMID 25554681)
- Nrm, Nrros, Nsd2, Nsdhl, Nsl1, Nsun5, Nt5c3, Nt5dc2, Ntrk2, Ntsr2, Nuak2, Nubp1, Nubp2, Nudcd1, Nudcd2, Nudt1, Nudt22, Nuf2, Nup160, Nup205, Nup35, Nup37, Nup43, Nup50, Nus1, Nusap1, Nutf2, Nxn, Nxpe5, Nxt1, Oaf, Oas3, Oasl1, Oasl2, Obsl1, Ocln, Ocm, Ocstamp, Odc1, Ogfr, Ogfrl1, Oip5, Oit3, Ola1, Olfm1, Olfml2b, Olfml3, Olr1, Opn3, Orai1, Orc2, Orm1, Orm2, Orm3, Osm, Osmr, Osr1, Ostc, Otud3, Otulinl, Oxsr1, P2rx1, P2ry13, P2ry14, P2ry2, P2ry6, P3h1, P4ha3, P4hb, Pa2g4, Padi4, Pafah1b1, Pafah1b2, Pak6, Pals2, Pappa, Parl, Parp10, Parp12, Parp14, Parp9, Parpbp, Pask, Pawr, Pbdc1, Pbk, Pbld2, Pbp2, Pcbp2, Pcdh17, Pcdh7, Pcdhb17, Pcna, Pcsk5, Pcx, Pdcd1, Pdcd1lg2, Pdcd6ip, Pde10a, Pde12, Pde1a, Pdgfc, Pdia3, Pdia4, Pdia5, Pdia6, Pdk3, Pdlim7, Pdpn, Pdss1, Pdxdc1, Pdyn, Peds1, Pelp1, Pemt, Penk, Pfkfb3, Pfkl, Pfn1, Pgam1, Pgd, Pgf, Pgk1, Pglyrp1, Pgm1, Phb2, Pheta2, Phf11a, Phf11d, Phf19, Phgr1, Phlda1, Phlda3, Phox2a, Pi15, Pias2, Picalm, Pidd1, Pigt, Pik3r5, Pilra, Pilrb1, Pilrb2, Pim1, Pim3, Pimreg, Pip5k1a, Pira11, Pira2, Pira6 (PMID 25554681)
- Pira7, Pitpna, Piwil4, Pkig, Pkm, Pla1a, Pla2g15, Pla2g4a, Pla2g7, Plaa, Plac8, Plat, Plau, Plaur, Plbd1, Plcl2, Plcxd1, Pld3, Pld4, Plek, Plekha4, Plekha8, Plekhb2, Plekho2, Plg, Plin2, Plin4, Plk1, Plk3, Plk4, Plod1, Plod3, Plp2, Plpp1, Plpp5, Plscr3, Plxna2, Pmf1, Pml, Pmvk, Pno1, Pnp, Pnp2, Pnpla7, Pnpt1, Poc1a, Podxl, Pofut2, Pola1, Pold1, Pold2, Pole, Pole2, Pole3, Pole4, Polq, Polr1e, Polr2l, Polr3d, Pomp, Pop1, Pop4, Porcn, Ppa1, Ppfia4, Ppid, Ppif, Ppih, Ppil1, Ppl, Ppm1b, Ppm1g, Ppm1h, Ppm1j, Ppp1cc, Ppp1r10, Ppp1r13l, Ppp1r14b, Ppp1r14d, Ppp1r18, Ppp1r2, Ppp1r3d, Ppp2r1a, Ppy, Praf2, Pram1, Prc1, Prdx3, Prdx4, Prdx5, Prelid1, Prelid3b, Prg2, Prg4, Prim1, Prim2, Prkar1a, Prkar2a, Prkcd, Prkch, Prm1, Prmt1, Prmt3, Prmt7, Prnp, Procr, Prok2, Proz, Prpf38a, Prr11, Prr15l, Prr7, Prrc2a, Prrg3, Prrx1, Prrx2, Prss12, Prss22, Prss46, Psap, Psapl1, Psat1, Psd4, Psen1, Psma4, Psma5, Psma6, Psmb1, Psmb2, Psmb5, Psmb7, Psmb8, Psmc3ip, Psmc4, Psmd10, Psmd11, Psmd12, Psmd14, Psmd6, Psmd8, Psme1, Psme2, Psmg1, Psrc1, Pstpip1, Ptafr, Ptbp3, Ptger1, Ptger2, Ptger4 (PMID 25554681)
- Ptges, Ptges2, Ptges3l, Ptgir, Ptgs1, Ptgs2, Pth1r, Ptp4a1, Ptpn1, Ptpn2, Ptpn6, Ptprc, Ptprg, Ptrh1, Ptx3, Purb, Pus7, Pus7l, Pusl1, Pvr, Pwp1, Pycard, Pycr1, Pycr3, Qpct, Qpctl, Qsox1, Rab10, Rab11a, Rab13, Rab1a, Rab20, Rab32, Rab35, Rab3il1, Rab4b, Rab5c, Rab7, Rab8a, Rabepk, Rabggtb, Rac1, Rac2, Racgap1, Rad18, Rad23b, Rad51, Rad51ap1, Rad54b, Rad54l, Raet1e, Ramp3, Ran, Ranbp1, Rangap1, Rap2b, Rars1, Rasa4, Rasd1, Rasd2, Rasgrp2, Rasl10b, Rasl11a, Rasl11b, Rasl2-9, Rassf1, Rbbp4, Rbl1, Rbm14, Rbm3, Rbpjl, Rcan1, Rcc1, Rcc2, Recql4, Reep1, Reep3, Reg1, Reg3g, Relb, Retnla, Retnlb, Rexo2, Rfc3, Rfc4, Rfc5, Rgs1, Rgs16, Rgs19, Rgs5, Rhbdf2, Rheb, Rhob, Rhoc, Rhof, Rhou, Rigi, Rilpl2, Rims3, Rin1, Riok3, Ripk1, Ripk3, Rnaseh2b, Rnd1, Rnf114, Rnf121, Rnf128, Rnf144a, Rnf149, Rnf19b, Rnf213, Rnf26, Rnf39, Rnh1, Rnps1, Ror2, Rpa2, Rpf2, Rpl13a, Rpl15, Rpl17, Rpl7a, Rpl7l1, Rpn1, Rpp30, Rpp38, Rps2, Rps6ka3, Rps6ka4, Rps8, Rpsa, Rrad, Rraga, Rras2, Rrbp1, Rrm1, Rrm2, Rrp8, Rrp9, Rrs1, Rsad2, Rspo3, Rtca, Rtl8a, Rtn3, Rtn4, Rtp4, Rundc3a, Runx1 (PMID 25554681)
- Runx3, Rwdd2b, S100a1, S100a10, S100a11, S100a14, S100a4, S100a6, S1pr2, S1pr3, Saa1, Saa2, Saa3, Saa4, Sac3d1, Sae1, Samd9l, Samhd1, Samsn1, Sap30, Sap30bp, Sapcd2, Sar1a, Sardh, Sash3, Sbno2, Scarb1, Scarb2, Scfd1, Scgb3a1, Scimp, Scin, Scpep1, Scrg1, Sct, Sdc1, Sdc3, Sdcbp, Sdcbp2, Sdf2l1, Sdk1, Sec11c, Sec13, Sec14l1, Sec23a, Sec24a, Sec24d, Sec31a, Sec61a1, Sec61b, Sec61g, Sec63, Sel1l3, Sele, Selp, Selplg, Sema4d, Sema5a, Sema6b, Sema7a, Senp1, Serinc2, Serinc3, Serp1, Serpina10, Serpina11, Serpina1a, Serpina1c, Serpina3c, Serpina3f, Serpina3g, Serpina3h, Serpina3i, Serpina3k, Serpina3m, Serpina3n, Serpina9, Serpinb2, Serpinb5, Serpind1, Serpine1, Serpine2, Serpinh1, Sertad1, Set, Setdb2, Sfn, Sfpq, Sfrp1, Sft2d1, Sfxn1, Sfxn5, Sgcb, Sgf29, Sgk1, Sgk2, Sgms2, Sgo1, SGO2, Sh2b2, Sh2d5, Sh3bgrl3, Sh3bp2, Mnmip1, Sh3pxd2b, Shcbp1, Shisa4, Shisa5, Shmt1, Shmt2, Siah1a, Siglec1, Sin3b, Sirpa, Sirpb1a, Sirpb1b, Ska1, Ska3, Skap2, Skp2, Sla, Slamf7, Slamf8, Slbp, Slc11a1, Slc13a2, Slc15a3, Slc16a3, Slc16a6, Slc19a1, Slc20a2, Slc23a3, Slc25a20, Slc25a22, Slc25a25, Slc25a34, Slc25a39, Slc25a5, Slc26a4, Slc27a3, Slc28a2, Slc28a3, Slc29a3, Slc2a1, Slc2a10, Slc2a6, Slc30a7, Slc31a2, Slc35a4, Slc35b1 (PMID 25554681)
- Slc35b4, Slc35f6, Slc35g1, Slc37a2, Slc38a2, Slc39a1, Slc39a10, Slc39a11, Slc39a14, Slc39a8, Slc3a2, Slc41a2, Slc44a1, Slc4a1, Slc5a1, Slc66a1, Slc66a3, Slc6a12, Slc6a14, Slc7a2, Slc7a3, Slc7a5, Slc7a6, Slc9b2, Slco1a5, Slco4a1, Slco4c1, Slfn1, Slfn10, Slfn2, Slfn3, Slfn4, Slfn8, Slfn9, Slirp, Sln, Slpi, Smad1, Smarca4, Smc2, Smim3, Smox, Smurf1, Smyd5, Snai1, Snap29, Snapc3, Snd1, Snhg1, Snhg3, Snhg5, Snhg6, Snrnp35, Snrpa1, Snrpd1, Snrpe, Snx10, Snx20, Snx3, Snx7, Soat1, Socs1, Socs3, Sod2, Sorcs2, Sox17, Sp100, Sp140, Sp5, Spag5, Spart, Spc24, Spc25, Spcs3, Spdef, Speer4d, Speer5-ps1, Speg, Spi1, Spin1, Spp1, Sppl2a, Spred1, Sprr1a, Sprr2a2, Spry4, Spryd7, Spsb4, Sqle, Srd5a3, Srebf2, Srgn, Srm, Srp72, Srpra, Srprb, Srsf2, Srsf3, Srsf7, Ssbp4, Ssr2, Ssr3, Ssr4, St13, St3gal1, St3gal4, St7l, St8sia6, Stac2, Stard4, Stard5, Stat2, Stat3, Stc2, Steap1, Steap2, Steap4, Stfa3, Stil, Sting1, Stip1, Strap, Stt3a, Stx18, Suds3, Sulf2, Sumo3, Sun5, Supv3l1, Svep1, Syce2, Syn1, Syne3, Syne4, Syngr1, Synpo, Sys1, Tacc1, Tacc3, Taco1, Tacstd2, Taf10, Taf12, Taf1d, Taf6l, Taf9, Tagln2, Tank, Tap1, Tatdn2, Tbc1d2 (PMID 25554681)
- Tbc1d7, Tbc1d8b, Tbcb, Tbl2, Tbl3, Tbrg1, Tbxas1, Tceal7, Tceal9, Tcf19, Tcf23, Tchh, Tcirg1, Tcp1, Tcstv3, Tcstv6a, Tead3, Tead4, Tecrl, Tent4a, Tent5b, Tes, Tex30, Tfdp1, Tfe3, Tff1, Tfg, Tfpi, Tfpi2, Tfrc, Tgfb1, Tgfbi, Tgfbr2, Tgm1, Tgm2, Tgtp1, Tgtp2, Thbs1, Thbs4, Themis2, Thoc6, Thop1, Thyn1, Ticam1, Ticrr, Tifa, Timeless, Timm10, Timm17a, Timm23, Timm50, Timm8a1, Timm9, Timp1, Timp3, Timp4, Tinf2, Tipin, Tk1, Tlcd3a, Tlcd3b, Tlcd4, Tle5, Tlr1, Tlr13, Tlr2, Tlr6, Tlr7, Tm4sf1, Tm6sf1, Tm7sf2, Tma16, Tmc5, Tmc7, Tmed2, Tmed5, Tmed9, Slc38a12, Tmem106a, Tmem120a, Tmem126a, Tmem128, Tmem14c, Tmem167, Tmem176a, Tmem176b, Tmem181a, Tmem202, Tmem208, Tmem213, Tmem214, Tmem242, Tmem243, Tmem248, Tmem252, Tmem258, Cdc50a, Tmem33, Tmem37, Tmem40, Tmem45a, Tmem54, Tmem82, Tmem86a, Tmem88, Tmprss4, Tmsb10, Tnc, Tnf, Tnfaip2, Tnfaip3, Tnfaip6, Tnfaip8l1, Tnfaip8l2, Tnfrsf10b, Tnfrsf11b, Tnfrsf12a, Tnfrsf18, Tnfrsf1a, Tnfrsf1b, Tnfrsf22, Tnfrsf23, Tnfrsf26, Tnfrsf9, Tnfsf11, Tnfsf13b, Tnfsf14, Tnfsf15, Tnfsf18, Tnfsf8, Tnfsf9, Tnfsfm13, Tnik, Tnip1, Tnip3, Tnpo1, Tnpo3, Tollip, Tomm20, Tomm40, Tonsl, Top2a, Topbp1, Tor1aip1, Tor1aip2, Tor2a, Tor3a, Tpd52, Tpi1, Tpm1 (PMID 25554681)
- Tpm2, Tpm4, Tpmt, Tpx2, Traip, Trappc1, Trem2, Trem3, Trex1, Trib1, Trim12a, Trim14, Trim16, Trim21, Trim29, Trim30a, Trim30b, Trim30d, Trip13, Trmt10a, Trmt6, Trmt61a, Trp53, Trp53i11, Trp63, Trpv6, Tshz2, Tspan11, Tspan4, Tspo, Tsr1, Ttc39b, Ttc39c, Ttc9, Ttf2, Ttll12, Ttll7, Ttyh2, Tuba1b, Tuba1c, Tuba4a, Tuba8, Tubb2a, Tubb2a-ps2, Tubb2b, Tubb3, Tubb4a, Tubb5, Tubb6, Tubg1, Tubgcp4, Tufm, Tvp23a, Txndc9, Txnl4a, Txnrd1, Tyms-ps, Tyrobp, U2af1, U2af2, Uba1, Ubd, Ube2a, Ube2c, Ube2d3, Ube2f, Ube2i, Ube2j1, Ube2j2, Ube2l3, Ube2l6, Ube2m, Ube2s, Ube2v1, Ube4b, Ubfd1, Ubl4a, Ubl7, Ubqln1, Ubtd1, Ubxn8, Uchl1, Uchl4, Uck2, Ucma, Ucp2, Ucp3, Ufd1, Ufm1, Ugdh, Ugt1a10, Uhrf1, Umps, Unc119, Upp1, Uqcrc1, Uqcrq, Urb2, Usp18, Usp39, Utp4, Uxs1, Vac14, Vamp3, Vars1, Vasp, Vav1, Vcam1, Vcan, Vegfc, Vill, Vim, Vkorc1l1, Vma21, Vmp1, Vnn1, Vnn3, Vps37a, Vps37c, Vps8, Vrk1, Vsig1, Vsig8, Vta1, Vwa1, Vwf, Wapl, Wars1, Wdr1, Wdr12, Wdr18, Wdr36, Wdr4, Wdr55, Wdr72, Wdr74, Wdr77, Wee1, Wfdc12, Wfdc17, Wfdc18, Wipi2, Wnt5a, Wnt7a, Xaf1, Xdh, Xkr8, Xpnpep1, Xpo5, Xrcc3 (PMID 25554681)
- Yars2, Yif1b, Yipf1, Yipf5, Ykt6, Yrdc, Ywhag, Zbp1, Zbtb48, Zbtb7b, Zc3h12a, Zc3hav1, Zdhhc12, Zdhhc24, Zdhhc5, Zfp207, Zfp36, Zfp52, Zfp593, Zfp672, Zfp787, Zmynd15, Zmynd19, Znfx1, Znhit1, Zranb3, Zswim6, Zwilch, Zwint (PMID 25554681)
- Abca1, Abcd4, Abcg2, Abhd15, Acaa1a, Acadl, Acadm, Acat1, Accs, Acer2, Acnat2, Aco2, Acot12, Acot2, Acot3, Acox1, Acsm3, Actl6a, Adam11, Adam23, Adamts1, Adat2, Adk, Aebp2, Aig1, Akap7, Alas1, Alkbh2, Alpk1, Amer2, Amn1, Ang2, Ang3, Ankrd2, Ap5b1, Apcs, Apmap, Apoa4, Apol10b, Arhgef26, Arl13b, Arv1, Asap3, Asl, Atg16l2, Atl2, Atoh8, Atp2a2, Atp5mg, Atr, Auh, B3galt1, Qtgal, Baiap2, Bbs9, Bet1l, Bltp3b, Bmi1, Bmp2k, Bnip3, Bnip3l, Bola2, Btg2, Btg3, C4b, C5ar2, Cadm4, Caln1, Camk2b, Capn10, Caskin2, Cast, Catsper2, Cbr4, Cby1, Ccdc134, Ccdc166, Ccl6, Ccp110, Cd300e, Cd36, Cdc123, Cdip1, Cdkn1c, Cebpb, Cebpd, Celf2, Cenpx, Cerkl, Cfh, Cfhr2, Chchd6, Chp1, Chpf2, Chpt1, Chrna2, Cidec, Cirbp, Clec1b, Clp1, Cntnap1, Coa5, Coa6, Cox7a2l, Cpb2, Cpne8, Cpsf4l, Cpt1a, Cpt1b, Crk, Crybb3, Crybg1, Csrnp1, Ctcfl, Ctdsp2, Ctla2a, Ctla2b, Cyb561, Cyp21a1, Cyp26b1, Cyp2d34, Cyp4a10, Cyp4a12a, Cyp4a12b, Cyp4a31, D5Ertd579e, Dap, Dbp, Dcdc2c, Dcxr, Ddi2, Ddx46, Decr1, Defa23, Defb1, Det1, Dhrs13, Dhtkd1, Dido1, Dlst, Dmac2l, Dnaja3, Dnajb9, Dnajc12, Dnajc5, Dstn, Dvl2, Eaf2, Ear10, Ear2 (PMID 25620056)
- Ech1, Eci2, Eci3, Egfr, Ei24, Eif3e, Eif3j1, Eif4ebp3, Eif5, Ell, Elmod3, Eme2, Engase, Epb41, Epm2aip1, Eppk1, Ermp1, Etfbkmt, Etfdh, Fabp2, Fam110d, Fam187b, Fam20b, Fam222a, Fbxo31, Fbxo36, Fga, Fgf21, Fh1, Fitm2, Fkbp5, Flot1, Flot2, Flvcr2, Fmo3, Foxa3, Foxred1, Fpr1, Fut1, Fxr1, G0s2, Gadd45b, Gal3st1, Galk1, Galnt15, Galnt2, Garem1, Garin5a, Gas6, Gata6, Gde1, Gfpt1, Gfra1, Ginm1, Glrx5, Glyctk, Gnat1, Gnl1, Gnl2, Golga5, Golt1a, Gpat3, Gpr108, Gprasp1, Gprc5a, Gpt2, Grhl1, Grhpr, Grpel2, Gskip, Gstt2, Gtf2a2, Gucy2c, H6pd, Hacd3, Hacl1, Hadhb, Hddc2, Heatr1, Herpud1, Hgsnat, Hmgcl, Hnrnpa1, Hnrnpa2b1, Hnrnpd, Hopx, Hprt1, Hsd17b10, Hsd17b13, Hspa2, Hsph1, Hyal2, Ibtk, Id1, Id3, Idua, Igsf11, Il12rb1, Il27, Il6ra, Inca1, Inhbe, Insig2, Invs, Iscu, Itih3, Ivns1abp, Kcnt2, Kctd15, Kiss1, Klf3, Kpna7, Krt73, Krt79, Krtap20-2, Lamb3, Lars1, Lcat, Ldhd, Leap2, Leng9, Lgals4, Lingo4, Lmnb2, Loricrin, Lpgat1, Lrg1, Lrig1, Lrp1, Lrp8os1, Lrrc28, Lrrc42, Lrrc75a, Lsm6, Ly6d, Lyve1, Lztfl1, Man2a1, Map1lc3b, Map3k6, Map7d1, Marco, Mars2, Masp1, Mat2a, Matr3, Mb21d2, Mbtps2, Mcrip2, Meiob (PMID 25620056)
- Mgll, Miox, Mir22hg, Mmadhc, Mmgt2, Morc4, Morf4l1, Mpv17l, Mrap2, Mrps26, Mtmr4, Mtss1, Mustn1, Myh9, Mylip, Myo18a, Myom3, N4bp2, Naaladl2, Nek7, Nkd2, Nln, Nos1ap, Npc1, Nr1h4, Nrbp2, Nrg4, Nrp1, Nt5c2, Ntf3, Nucks1, Nudt4, Nupr2, Oas1b, Odf2, Olig1, Onecut1, Or11g7, Or1o2, Or4c35, Or5m3b, Or7a40, Oscar, Pcp4l1, Pcsk4, Pde5a, Pde6c, Pdxk, Per1, Per2, Pex11a, Pex19, Pex26, Pex3, Pgm3, Phf11c, Pid1, Pla2g12a, Plce1, Pllp, Pnpla2, Polr3e, Por, Pparg, Prkcz, Pros1, Prox1, Psmd9, Pspc1, Ptar1, Rab30, Rab34, Rad51b, Raf1, Ranbp2, Rasgef1b, Rbm12b1, Rbmx, Rcan2, Rdh5, Rdh9, Retnlg, Retsat, Rhbdd2, Rint1, Ripk4, Rmrp, Rn4.5s, Rnase2a, Rnase4, Rnaseh2a, Rnpc3, Rnu1b6, Rnu2-10, Rogdi, Rorc, Rp9, Rpain, Rpap3, Rps15a, S100a9, S1pr5, Sat1, Scamp4, Scara5, Scrn1, Scrn3, Sdhaf1, Sdsl, Sebox, Sec22b, Sema4b, Serpina7, Sft2d3, Sik1, Sipa1l3, Siva1, Slc10a2, Slc13a5, Slc16a10, Slc16a12, Slc16a5, Slc17a1, Slc20a1, Slc22a5, Slc25a12, Slc25a29, Slc25a33, Slc30a5, Slc37a1, Slc37a4, Slc41a3, Slc43a1, Slc52a2, Slc6a9, Smoc1, Smpd3, Sntg2, Socs2, Sox6os, Spic, Spryd3, Srrm4, St3gal5, Stap2, Stimate, Strbp, Stt3b, Suclg1, Sult1d1 (PMID 25620056)
- Sult1e1, Sult2a2, Sun2, Swsap1, Sybu, Syncrip, Tacc2, Tamm41, Tbc1d15, Tbkbp1, Tbl1xr1, Tceal5, Tef, Tesmin, Tfdp2, Tfr2, Tgoln1, Tha1, Thap12, Tmed3, Tmem107, Tmem184c, Tmem203, Tmem41a, Tmem43, Tmem87b, Tnip2, Tns1, Tor1a, Tor1b, Tox, Tram2, Treh, Trpt1, Trub2, Tstd1, Ttc39a, Ttpal, Tug1, Twf1, Ubb, Ubxn2a, Ubxn6, Ufl1, Ufsp1, Unc79, Usp2, Vmo1, Vps37b, Vwa3b, Vwa8, Wdr45b, Wdr73, Wfs1, Wipi1, Wnt5b, Wwtr1, Xbp1, Xpa, Xpo4, Zfp213, Zfp395, Zfp612, Zfp746, Zfp750, Zfp810, Zfp940, Zftraf1, Zkscan1, Zmynd12, Zscan22 (PMID 25620056)
- Arhgap19, Mt3, Nos2, Shh, Spdl1 (PMID 21624382)

Nanotubes, Carbon affects the expression of mRNA:
- Actg2, Adarb1, Adgrf5, Adm, Adrb2, Ahnak, Ahsp, Aif1, Akap12, Akr1c14, Aldh2, Apol7a, Arih1, Arl5c, Arrdc2, Art3, Aspm, Atf7, Atp6v0d2, B2m, Bcan, Bcar3, Birc5, Blnk, Bst2, Bub1, C2, Calml3, Ca8, Cav2, Ccbe1, Ccdc24, Ccdc88b, Ccn1, Ccn5, Ccna1, Ccna2, Ccnb1, Ccno, Ccr6, Cd19, Cd34, Cd3d, Cd3g, Cd5, Cd6, Cd72, Cd74, Cd79b, Cd83, Cd8b1, Cdca5, Cdca8, Cdk1, Cenpa, Cenpe, Cenph, Cenpi, Cenpp, Cfp, Chil3, Chrdl1, Chst8, Clca1, Clec14a, Col12a1, Col3a1, Col6a3, Col7a1, Coq10b, Creb1, Crybg1, Crym, Ctsw, Cx3cr1, Cxcr3, Cxcr6, Cyb561, Cyp2b9, Cyria, Dclk3, Depdc1b, Deup1, Dmkn, Dnajc5, Dpep1, Dpp7, Dtl, Dusp2, Dusp7, Dusp8, E2f1, E2f8, Edn1, Egfbp2, Eny2, Epb41l5, F10, F3, Fabp5, Fam107a, Fam114a1, Fam167b, Fbln1, Fbxo5, Fcrl2, Fgf18, Fgfbp1, Fibin, Fignl1, Foxn4, Gatm, Gbp11, Gbp3, Gbp5, Gbp6, Gbp7, Gbp9, Gdnf, Glb1l2, Gls, Gmnn, Gnmt, Gpr132, Gprc5b, Gprin3, Gria3, Gsta1, Gvin1, H1f5, H2-Aa, H2ac11, H2ac22, H2ac4, H2aj, H2-D1, H2-Eb2, H2-K1, H2-K2, H2-M2, H2-M3, H2-Oa, H2-Q2, H2-Q5, H2-Q6, H2-Q7, H2-T23, H2-T24, Hebp1, Hexb (PMID 25554681)
- Hif3a, Hilpda, Hmgb2, Hnrnpa3, Hpgd, Htra1, Hvcn1, Ifi203, Ifi208, Ifi27l2a, Ifi44, Ifi47, Ighm, Ighv1-61, Igkv4-59, Iglv1, Igtp, Il10ra, Il2rb, Il3ra, Iqgap3, Irf1, Irgm2, Islr, Itih4, Jchain, Kank4, Khk, Kif23, Klhl29, Klk1b5, Klrg1, Lama3, Lamp3, Lbh, Lifr, Lmo7, Lrtm2, Lsm2, Ltb, Ly6d, Ly6e, Ly6g6c, Ly86, Map3k6, Mapk3, Mapre1, Mcoln3, Melk, Mertk, Slc60a1, Milr1, Mki67, Mov10, Ms4a1, Ms4a4b, Ms4a4c, Msln, Mthfd1l, Myl6b, Mylip, Myrip, Myzap, Mzb1, Ncapd2, Nek2, Nherf2, Nkd2, Nlrc5, Nos2, Nusap1, Oas1a, Oas1b, Oasl1, Omd, Pde4dip, Pdgfra, Pdgfrl, Pdk4, Pdp1, Phex, Pias1, Pigr, Pknox2, Pla2g4a, Plxna2, Pofut1, Popdc2, Pou2af1, Ppl, Ppp1r3c, Prc1, Prdx6, Prkg2, Prrt4, Psmb10, Psmb9, Ptprg, Rab19, Racgap1, Radil, Rap1gap, Rasgrf1, Rbfox2, Rbfox3, Rcn3, Reg3g, Rgs12, Rhob, Rnf128, Rnf39, Rprm, Rrm2, Rtkn2, Samhd1, Sapcd2, Scd2, Sec16b, Sec63, Serpina9, Serpinh1, Sft2d2, Sgo1, Mnmip1, Shcbp1, Ska1, Slamf9, Slc4a1, Slc6a2, Slco2b1, Slco4c1, Smoc2, Sp110, Sp140, Spag5, Spats2l, Spc25, Ssr1, Stard8, Stat1, Stat4, Stt3b, Sult1a1, Tap2, Tapbp, Tardbp, Tbx21, Tcn2, Tcrb-J, Tcstv6a (PMID 25554681)
- Tead1, Tent5b, Tfdp2, Tgtp1, Timp3, Tk1, Tle1, Tmeff1, Tmem132a, Tmem229b, Tmem80, Tmod1, Tnfrsf13c, Tns1, Top2a, Tprkb, Tpx2, Trim12a, Trim12c, Trim25, Trim34a, Trim59, Ttc19, Tubb2b, Uba7, Unc93b1, Vapb, Vegfd, Vipr2, Vnn1, Wnk1, Wnt7a, Wnt9a, Yipf6, Zbtb16, Zdhhc22, Zftraf1, Zfyve21, Zkscan1, Zmat4, Zup1 (PMID 25554681)
- Abcc1, Actc1, Adora1, Adora2b, Adora3, Adra2a, Agt, App, Arg1, Bdkrb2, Bmpr2, C3, C3ar1, Card11, Ccl17, Ccl4, Ccl5, Ccl8, Ccr1, Cd14, Cd44, Cd48, Cd86, Cebpb, Cort, Ctsd, Ctss, Cxcl10, Cxcl12, Cyba, Ednrb, Egfr, Epha2, F11, Fas, Fcer1g, Fcgr2b, Flt3, Fn1, Ghrl, Gja1, Gsk3b, Hif1a, Hmgcr, Hmgcs1, Hpx, Icos, Igf1, Ikbkg, Il11, Il12b, Il1b, Il1r1, Il1rn, Il21r, Il23a, Il24, Il2ra, Il5, Il6, Irf7, Itgb2, Junb, Lgals3, Lyve1, Mc2r, Mdk, Mmp12, Mmp13, Mmp14, Mmp9, Mx1, Myd88, Nfkbia, Oas2, Olr1, Osm, Pbk, Pde3a, Pdpn, Pgf, Pla2g10, Pla2g7, Proc, Ptger3, Ptgir, Ptgs1, Ptgs2, Ptk2, Ripk3, S100a4, Sele, Selp, Slc11a1, Smad4, Smurf2, Socs1, Sod2, Sphk1, Spp1, Sstr4, Thbs1, Timp1, Tnf, Tnfaip3, Tnfrsf1b, Tnfrsf4, Tnfrsf9, Tnfsf10, Vcam1 (PMID 23845593)
- A1bg, Adgre1, Apbb3, Aqp8, Arhgef26, Bach2, Btg1, Cela1, Chka, Cib3, Clec2d, Cntrl, Cpsf4l, Cyp21a1, Cyp3a41b, Cyp3a44, Dido1, Dnajb11, Dusp1, Errfi1, Fam89a, Fcf1, Fmo5, Fxyd6, Gapdh, Gcnt2, Gdf2, Gnat1, Gpd2, Hao2, Higd1a, Hnrnph1, Inhbe, Kalrn, Klk1, Klk1b26, Lgals4, Lpin1, Lrtm1, Mfsd2a, Mtch2, Mup9, Ndrg1, Neat1, Ngfr, Nrg4, Ntrk2, Olig1, Or2v1, Pax2, Pdhb, Pdia2, Pecr, Pepd, Prkcz, Prom1, Rad51b, Rcan2, Rnase1, Rnase4, Rnf125, Serpina4-ps1, Serpina7, Serpine1, Setdb2, Slc16a10, Slc17a3, Slc17a4, Slco1a4, Spink1, Spon2, St6gal1, Sult1d1, Sult2a4, Sult2a7, Sult5a1, Tff2, Tha1, Tle3, Tmie, Tpd52l1, Xlr3b, Zbp1, Zfp655 (PMID 25620056)
- Arid5a, Auh, Gk, Glb1, HLA-DQA1, Leprot, Lig1, Lilrb4a, Luc7l2, Mbnl1, Ndufa11, Nfe2, Nqo2, Optn, Pla2g12a, Pycr2, Rapgef6, Rarg, Rpl12, Tlk2, Tmf1, Ybx3, Zzz3 (PMID 31978390)
- Ifng, Il2 (PMID 22293422)

Nanotubes, Carbon analog affects the expression of mRNA:
- Abcg1, Acod1, Acot1, Adamts9, Adgre1, Adm, Ahcyl2, Ahr, Akr1c14, Aph1b, Apol9b, Arhgdib, Art3, Asprv1, Atf4, Atp2a2, Atp5mc1, Bcl2l1, Bex1, Birc3, Birc5, Bmp3, Bpifb5, Bst1, Bst2, Btla, Calml3, Camp, Ccdc80, Ccdc88b, Cd207, Cd72, Cd74, Cdkn1a, Cds2, Cebpb, Cebpd, Cenpe, Ces2c, Chpf2, Clca1, Clcn5, Cldn4, Clec4d, Cmpk2, Cnn1, Col1a1, Col3a1, Col5a3, Csrnp1, Cx3cr1, Cxcl13, Cxcr2, Cyp2a4, Dbp, Dll1, Dnaja1, Dnajc5, Dpp7, Dusp8, E2f1, Ear10, Ear6, Eci2, Elovl6, Emilin2, Errfi1, Etv5, F10, Fabp3, Fbxo32, Fcna, Fcrl2, Fgf23, Fkbp14, Fkbp5, Flrt3, Fndc5, Fpr2, Fst, Gabrp, Gatad2a, Gbp2, Gbp3, Gbp7, Gdpd2, Gfpt2, Glb1l2, Gpr137b-ps, Gsap, Gvin1, H1f5, H2-Aa, H2-DMa, H2-DMb1, H2-Q10, Hamp, Hba-ps4, Hecw2, Hhip, Hif3a, Hilpda, Hnrnpa3, Hpgd, Hspa1a, Ifi203, Ifi208, Ifi27l2a, Ifi44, Ift70b, Ighm, Ighv1-61, Ighv1-77, Iglv1, Il1b, Il1r2, Il1rl1, Irak2, Irf4, Itgam, Itgbl1, Itln1, Jchain, Klhdc9, Klrb1c, Klrg1, Kmo, Knstrn, Lamc3, Lbh, Limd2, Lipa, Lonrf3, Lpar3, Lrat, Lrtm2, Ltb, Ly6g6c, Ly86, Lyve1, Map3k6, Map4k1, Mcoln3, Mef2d, Mefv, Milr1, Mki67, Mmp8, Mmp9, Mndal (PMID 25554681)
- Mov10, Mpi, Mrap, Ms4a1, Ms4a4b, Ms4a4c, Myh4, Myl3, Myl4, Myl7, Myo1g, Myom3, Naaa, Nr1d1, Nrcam, Oas1a, Oas1f, Oas2, P2rx4, Parva, Pde4b, Pdgfrl, Pdk4, Per1, Pgam2, Phf11b, Pigr, Prdx6, Prrt4, Psmb9, Ptpro, Ifi209, Rab27b, Rbfox2, Rbfox3, Rbp4, Retnlg, Rgcc, Rgs2, S100a8, S100a9, Sbk3, Sell, Septin3, Sft2d2, Slamf9, Slc10a6, Slc2a4, Slc6a2, Sox7, Sp110, Sphk1, Spon2, Ssr1, St6galnac4, Stfa1, Stfa2, Stfa2l1, Stt3b, Sult1a1, Syt15, Tbxa2r, Tfdp2, Tff2, Tinagl1, Tlcd5, Tnnc1, Tnni3, Tnnt2, Trim12c, Trim59, Tspan18, Ttc19, Ttn, Ube2n, Upb1, Vapb, Vsig4, Wdfy4, Zfp503, Zkscan1 (PMID 25554681)
- Abca8a, Acta1, Akr1b7, Atp11a, C8a, Cadps2, Chac1, Chi3l1, Clec2h, Cyp2a22, Cyp2g1, Cyp7a1, Dnajb9, Gapdh, Gbp11, Gpd2, Gsta1, Hsd3b2, Igdcc4, Igfbp5, Inhbb, Irf7, Lpin1, Mafb, Mb, Mup9, Myh2, Myh8, Nfil3, Noct, Or2v1, Pdia6, Phlda1, Ppp1r10, Prtn3, Pter, Ptgds, Rgs16, Rnf152, Rnf186, Rsrp1, Serpina4-ps1, Sipa1l2, Slc22a26, Slc25a25, Slc2a5, Slc3a1, Slco1a1, Smoc2, Snord3b1, Sp5, Steap4, Sult2a1, Sult2a4, Sult2a6, Sult2a7, Tcrb-J, Tnnc2, Tnni2, Trib3, Ube2l6, Zbp1, Zbtb16 (PMID 25620056)
- Msx2 (PMID 21624382)

Nanotubes, Carbon affects the expression of protein:
- Ace, Actb, Actr3, Akp3, Aldoa, Anxa2, Anxa5, Arhgdib, Arpc1b, Atp5f1b, Atp5po, Atp6v1b2, Bcl6b, Btg4, Ca1, Cavin1, Cavin2, Ces1c, Ckap4, Ckb, Clic5, Cmpk1, Col4a2, Crmp1, Cstb, Ctsb, Ctsz, Cyp2f2, Cyrib, Dbi, Echs1, Eef1b2, Eef1d, Eef2, Ehd1, Ehd2, Ehd4, Eif4h, Eif5a, Emc3, Fkbp2, G6pdx, Gc, Gnao1, Gpi1, Gprc5a, Hbb-b1, Hc, Hmgb1, Ilk, Inmt, Itgb1, Ivd, Ldhb, Lmna, Lmnb1, Lmtk3, Mme, Mterf1a, Myl10, Myo1c, Nebl, Nherf2, Nid1, Nid2, Pakap, Parva, Pgam1, Pkm, Pnliprp1, Prdx2, Psmd11, Psme1, Rab14, Rassf3, Riox2, Rnh1, Rpl23a, Rpn1, Rps6, Rpsa, S100a8, S100a9, Septin7, Slc14a2, Slc4a1, Sorbs3, Ssr1, Tcp1, Tpp1, Trf, Ttn, Tubb5, Txndc5, Vat1, Vim, Zfp318 (PMID 21135415)

Nanotubes, Carbon results in increased expression of protein:
- Anp32e, Ass1, Cox5b-ps, Ctsa, Eprs1, Fgd2, Hbb-bs, Ighv1-74, Krt5, Psmc4, Rab1a, Rab1b, Rap1a, Serpinb1a, Serpinc1, Ttr (PMID 34864091)
- Ccl17, Ccl22, Ccl9, Chi3l1, Chil3, Chil4, Cxcl15, Mmp2 (PMID 21135415)
- Atg5, Bax, Becn1, Ddit3, Lamp2, Map1lc3b (PMID 24929217)
- Ifng, Il10, Il4, Il5, Il6, Tnf (PMID 19428951)
- Ccl11, Chia1, Gata3, Il13, Il4i1 (PMID 27106021)
- Col1a1, Col1a2, Fn1 (PMID 25510677)
- Il1b, Spp1, Tgfb1 (PMID 25807359)
- Pgk2, Stam, Tmem131l (PMID 33892499)
- Cxcl1, Cxcl9 (PMID 26048651)
- Gja1, Panx1 (PMID 32413421)
- Nos2, Ptgs2 (PMID 22571318)
- Olr1, Vcam1 (PMID 30081225)
- Alox5 (PMID 39688681)
- Casp1 (PMID 26091108)
- Lep (PMID 20381574)
- Saa3 (PMID 25620056)

Nanotubes, Carbon results in increased secretion of protein:
- Adh7, Apoa4, C3, C4b, C9, Camp, Fgb, Gc, H2-Q10, H4c1, Itih1, Itih4, Lcn2, Ltf, Mpo, Mug1, Retnla, S100a8, S100a9 (PMID 25598225)
- Ccl11, Ccl17, Ccl2, Ccl22, Cxcl1, Ifng, Il13, Il18, Il1b, Il33 (PMID 19371758)
- Il10, Il6 (PMID 19150385)
- Hmgb1 (PMID 31504961)
- Spp1 (PMID 25216247)
- Tnf (PMID 22081859)

Nanotubes, Carbon results in decreased expression of protein:
- Btf3, Col6a1, Col6a3, Ehd2, H2-D1, H2-K1, Iglv1, Lum, Nans, Prg2, Srsf2, Uba7 (PMID 34864091)
- Aff1, Fga, Hoxa4, Map1b, Vps18 (PMID 33892499)
- Abca1 (PMID 30081225)
- Cdkn2a (PMID 29112861)
- Ocln (PMID 32413421)

Nanotubes, Carbon results in increased expression of:
- A2m, Apcs, Apoa1, Apoa2, C3, Crp, Saa1 (PMID 21654424)
- Ccl2, Il1a, Il1b, Il6, Pdgfa, Tgfb1, Tnf (PMID 25510677)
- Selp (PMID 19698757)

Nanotubes, Carbon results in decreased secretion of protein:
- Alcam, Anxa2, Cdh1, Lsp1, Lyx2, Scgb1a1, Sftpb, Wfdc2 (PMID 25598225)
- Il5 (PMID 19371758)
- Il6 (PMID 31265265)

Nanotubes, Carbon results in increased activity of protein:
- Akt1, Hck, Lck, Mtor, Ptk2, Src, Stat3 (PMID 29112861)
- Mapk1, Mapk3 (PMID 22571318)

Nanotubes, Carbon results in increased phosphorylation of protein:
- Ern1, Mapk1, Mapk3 (PMID 24929217)
- Stat6 (PMID 27106021)

Nanotubes, Carbon results in decreased methylation of promoter:
- Il1b, Il6, Tnf (PMID 31265265)

Nanotubes, Carbon results in increased cleavage of protein:
- Casp3 (PMID 24664304)
- Parp1 (PMID 24929217)

Nanotubes, Carbon affects the localization of protein:
- Cycs (PMID 22664788)
- Rela (PMID 22081859)

Nanotubes, Carbon affects the secretion of protein:
- Il1b, Tnf (PMID 31265265)

Nanotubes, Carbon results in increased expression of protein modified form:
- Casp3 (PMID 32068018)

Nanotubes, Carbon results in decreased activity of protein:
- Cat (PMID 29658312)

Nanotubes, Carbon results in decreased expression of mRNA alternative form:
- Cdkn2a (PMID 29112861)

Nanotubes, Carbon results in decreased expression of protein alternative form:
- Cdkn2a (PMID 29112861)

Nanotubes, Carbon results in increased methylation of exon:
- Cdkn2a (PMID 29112861)

Nanotubes, Carbon results in increased mutagenesis of gene alternative form:
- Cdkn2a (PMID 29112861)

Nanotubes, Carbon results in increased mutagenesis of gene:
- Kras (PMID 24213921)

Nanotubes, Carbon results in increased degradation of protein:
- Nfkbia (PMID 22081859)

Nanotubes, Carbon analog results in increased expression of protein:
- Saa3 (PMID 25620056)

Nanotubes, Carbon results in increased methylation of promoter:
- Thy1 (PMID 31265265)

Nanotubes, Carbon results in increased secretion of mRNA:
- Tnf (PMID 22081859)

Interactions in context:
- [Methylcholanthrene co-treated with Nanotubes, Carbon] results in decreased expression of ABCB4 mRNA (PMID 25926378)
- [Dibutyl Phthalate co-treated with Nanotubes, Carbon] results in increased expression of ACOX1 protein (PMID 38285958)
- [Nanotubes, Carbon co-treated with Aluminum Oxide] results in increased secretion of ACTR2 protein (PMID 25598225)
- [Methylcholanthrene co-treated with Nanotubes, Carbon] results in decreased expression of ADGRG5 mRNA (PMID 25926378)
- [Methylcholanthrene co-treated with Nanotubes, Carbon] results in increased expression of ADGRG5 mRNA (PMID 25926378)
- [Nanotubes, Carbon results in increased secretion of HMGB1 protein] which results in increased expression of and results in increased activity of AGER protein (PMID 31504961)
- [[Nanotubes, Carbon results in increased secretion of HMGB1 protein] which results in increased expression of and results in increased activity of AGER protein] which results in increased expression of RAC1 protein (PMID 31504961)
- [Dibutyl Phthalate co-treated with Nanotubes, Carbon] results in increased expression of ALAD protein (PMID 34864091)
- Nanotubes, Carbon promotes the reaction [SPI1 protein binds to ALOX5 promoter] (PMID 39688681)
- SPI1 protein affects the reaction [Nanotubes, Carbon results in increased expression of ALOX5 mRNA] (PMID 39688681)
- [Dibutyl Phthalate co-treated with Nanotubes, Carbon] results in increased expression of ANP32E protein (PMID 34864091)
- [Dibutyl Phthalate co-treated with Nanotubes, Carbon] results in decreased expression of APOA4 protein (PMID 38285958)
- F2RL1 gene mutant form inhibits the reaction [[Nanotubes, Carbon co-treated with Antigens, Dermatophagoides] results in increased expression of ARG1 mRNA] (PMID 37580758)
- F2RL1 gene mutant form inhibits the reaction [[Nanotubes, Carbon co-treated with Antigens, Dermatophagoides] results in increased expression of ARG1 protein] (PMID 37580758)
- [Nanotubes, Carbon co-treated with Antigens, Dermatophagoides] results in increased expression of ARG1 mRNA (PMID 37580758)
- [Nanotubes, Carbon co-treated with Antigens, Dermatophagoides] results in increased expression of ARG1 protein (PMID 37580758)
- [Methylcholanthrene co-treated with Nanotubes, Carbon] results in increased expression of ASCL1 mRNA (PMID 25926378)
- [Nanotubes, Carbon co-treated with Polyethylene Glycols] results in increased expression of ATP5F1B protein (PMID 28807745)
- [Nanotubes, Carbon co-treated with Polysorbates] results in decreased expression of ATP5F1B protein (PMID 28807745)
- Nanotubes, Carbon promotes the reaction [Doxorubicin results in increased expression of BAX protein] (PMID 32068018)
- [Methylcholanthrene co-treated with Nanotubes, Carbon] results in increased expression of BCL10 mRNA (PMID 25926378)
- Nanotubes, Carbon inhibits the reaction [Doxorubicin results in decreased expression of BCL2 protein] (PMID 32068018)
- [Methylcholanthrene co-treated with Nanotubes, Carbon] results in decreased expression of BCL2A1A mRNA (PMID 25926378)
- [Methylcholanthrene co-treated with Nanotubes, Carbon] results in decreased expression of C1QBP mRNA (PMID 25926378)
- [Nanotubes, Carbon co-treated with Aluminum Oxide] results in increased secretion of C3 protein (PMID 25598225)
- [Methylcholanthrene co-treated with Nanotubes, Carbon] results in decreased expression of C6 mRNA (PMID 25926378)
- [Nanotubes, Carbon co-treated with Polyethylene Glycols] results in decreased expression of CALR protein (PMID 28807745)
- [Nanotubes, Carbon co-treated with Aluminum Oxide] results in increased secretion of CAMP protein (PMID 25598225)
- Antigens, Dermatophagoides inhibits the reaction [Nanotubes, Carbon results in increased expression of CASP1 protein] (PMID 26091108)
- [benzoylcarbonyl-aspartyl-glutamyl-valyl-aspartyl-fluoromethyl ketone results in decreased activity of CASP3 protein] which results in decreased susceptibility to Nanotubes, Carbon (PMID 22664788)
- Nanotubes, Carbon promotes the reaction [Doxorubicin results in increased expression of CASP3 protein modified form] (PMID 32068018)
- [benzyloxycarbonyl-leucyl-glutamyl-histidyl-aspartic acid fluoromethyl ketone results in decreased activity of CASP9 protein] which results in decreased susceptibility to Nanotubes, Carbon (PMID 22664788)
- Nanotubes, Carbon promotes the reaction [Doxorubicin results in increased expression of CASP9 protein modified form] (PMID 32068018)
- [Dibutyl Phthalate co-treated with Nanotubes, Carbon] results in increased expression of CAST protein (PMID 34864091)
- naringin inhibits the reaction [Nanotubes, Carbon results in decreased activity of CAT protein] (PMID 29658312)
